2-APB Induced Downregulated SOCE and Upregulated HSP70 in O. tsutsugamushi-Infected Human Macrophages
A Novel Strategy for TNF-Alpha Production by 2-APB Induced Downregulated SOCE and Upregulated HSP70 in O. tsutsugamushi-Infected Human Macrophages. Ching-Ying Wu, et al. PLoS One. 2016;11(7):e0159299. PMC4966960, Fig 6

(A) Pathogenic infection induced increased level of TNF-α, which was attenuated by 2-APB interrupting Ca2+signaling activity; suppressed Ca2+ mobilization also suppressed release and expression of TNF-α. Mitogen-activated protein kinase (MAPK) pathway is involved in regulating TNF-α production under O. tsutsugamushi infection; however, 2-APB restrains signal pathway of JNK and p38 but activates ERK pathway to promote upregulation of HSP70, which facilitates downregulation of TNF-α expression by blocking NF-κB translocation to nucleus. (B) Although 2-APB attenuates LPS-stimulated TNF-α production, different mechanism displays in regulating TNF-α expression. The importance of 2-APB in LPS-stimulated macrophages is to block TNF-α release rather than inducing ERK pathway to activate upregulation of HSP70.

Text mining of the figure suggests these Homo sapiens genes: MAPK10, MAPK11, MAPK1, MAPK12, MAPK13, MAPK9, TNF, IRF6, MAPK14, MAPK3, NFKB1, MAPK8
